NABP2 (nucleic acid binding protein 2)
Homo sapiens, PhosphoSitePlus regulatory sites

Protein type: Cell cycle regulation; DNA repair, damage
UniProt: Q9BQ15

Modified sites with a known effect (4):
- K79 sumoylation: KGYASVFkGCLTLYT | domain tRNA_anti-codon | function: protein stabilization; molecular association, regulation | process: apoptosis, induced | protein binding: NBS1 (induced) | note: recruitment of the MRN complex to DSB sites, sumoylation enhances the sensitivity of cancer cells to DNA damage agents | PMID 32576812
- K94 sumoylation: GRGGDLQkIGEFCMV | domain tRNA_anti-codon | function: protein stabilization; molecular association, regulation | process: apoptosis, induced | protein binding: NBS1 (induced) | note: recruitment of the MRN complex to DSB sites, sumoylation enhances the sensitivity of cancer cells to DNA damage agents | PMID 32576812
- T117 phosphorylation: EPNPEYStQQAPNKA | function: protein stabilization | protein binding: FBXO15 (disrupted) | other binding: DNA (induced) | PMID 23178594; 25249620
- S134 phosphorylation: NDSNPSAsQPTTGPS | process: DNA repair, induced | PMID 28448822
